# Enalapril
KEGG compound C06977

Properties:
Formula: C20H28N2O5
Exact mass: 376.1998
Mol weight: 376.45

Classification:
Prodrugs [br08324.html]

Comment:
Same as: D07892

Cross-references:
CAS: 75847-73-3
PubChem: 9191
ChEBI: 4784
J-GLOBAL: J240.110J
